Transcriptome profiling reveals potential genes involved in browning of fresh-cut eggplant (Solanum melongena L.)
Transcriptome profiling reveals potential genes involved in browning of fresh-cut eggplant (Solanum melongena L.). Xiaohui Liu, et al. Sci Rep. 2021;11:16081. PMC8352891, F9

Gene regulatory networks of the KEGG pathway ko00360 (phenylalanine metabolism). Cytoscape v3.6.0 (https://cytoscape.org/) was used to create the illustrations.
